C1x-C2x:*-*:C1x+C1y-C2x+C1y; C1x-C2x:*-*:C1x+C1y-C2x+C1y
KEGG reaction class RC01608 (atom-type changes at the reaction centre, the different atoms and the matched atoms)

Substrate-product pairs
* Deoxycholic acid / 3alpha,12alpha-Dihydroxy-5beta-chol-6-enoate

Reactions
* 3alpha,12alpha-Dihydroxy-5beta-chol-6-enoate + 2 H+ <=> Deoxycholic acid (R05836)
